MNXR149699: Quinate dehydrogenase NADP

Reaction: H(+) + 3-dehydroquinate + NADPH = NADP(+) + L-quinate
Mass and charge balanced.
Compounds:
- H(+) (MNXM1; mnx:PROTON), H, charge 1, SMILES [H+]
- 3-dehydroquinate (MNXM736874; chebi:32364), C7H9O6, charge -1, SMILES O=C1C[C@@](O)(C(=O)[O-])C[C@@H](O)[C@@H]1O
- NADPH (MNXM738702; chebi:57783), C21H26N7O17P3, charge -4, SMILES NC(=O)C1=CN([C@@H]2O[C@H](COP(=O)([O-])OP(=O)([O-])OC[C@H]3O[C@@H](N4C=NC5=C4N=CN=C5N)[C@H](OP(=O)([O-])[O-])[C@@H]3O)[C@@H](O)[C@H]2O)C=CC1
- NADP(+) (MNXM5; chebi:58349), C21H25N7O17P3, charge -3, SMILES NC(=O)C1=CC=C[N+]([C@@H]2O[C@H](COP(=O)([O-])OP(=O)([O-])OC[C@H]3O[C@@H](N4C=NC5=C4N=CN=C5N)[C@H](OP(=O)([O-])[O-])[C@@H]3O)[C@@H](O)[C@H]2O)=C1
- L-quinate (MNXM736788; chebi:29751), C7H11O6, charge -1, SMILES O=C([O-])[C@]1(O)C[C@@H](O)[C@@H](O)[C@H](O)C1
EC numbers: 1.1.1.282 (quinate/shikimate dehydrogenase [NAD(P)(+)])

The same reaction in each source database:
- BiGG QUIDHy (Quinate dehydrogenase NADP): 3-Dehydroquinate + H+ + Nicotinamide adenine dinucleotide phosphate - reduced = Nicotinamide adenine dinucleotide phosphate + Quinate
- BiGG QUINDHyi (Quinate dehydrogenase (NADP)): 3-Dehydroquinate + 2 H+ + Nicotinamide adenine dinucleotide phosphate - reduced = Nicotinamide adenine dinucleotide phosphate + Quinate
- KEGG R06846 (L-quinate:NADP+ 3-oxidoreductase): Quinate + NADP+ <=> 3-Dehydroquinate + NADPH + H+
- Rhea 18425: L-quinate + NADP(+) = 3-dehydroquinate + NADPH + H(+)
- SABIO-RK 6421: NADP+ + Quinate = H+ + NADPH + 3-Dehydroquinate
- ModelSEED rxn04661 (L-quinate:NADP+ 3-oxidoreductase; L-quinate:NAD(P)+ 3-oxidoreductase; R06846; YdiB; quinate/shikimate dehydrogenase): NADP + Quinate = NADPH + H+ + 5-Dehydroquinate
- VMH QUI3OR: Nicotinamide adenine dinucleotide phosphate + Quinate => Nicotinamide adenine dinucleotide phosphate - reduced + h + 3-Dehydroquinate
